Trichostrongylus retortaeformis (SBML model, repository sybila/biodivine-boolean-models)

Publication: PMID 22253585

Co-infections alter the host immune response but how the systemic and local processes at the site of infection interact is still unclear. The majority of studies on co-infections concentrate on one of the infecting species, an immune function or group of cells and often focus on the initial phase of the infection. Here, we used a combination of experiments and mathematical modelling to investigate the network of immune responses against single and co-infections with the respiratory bacterium Bordetella bronchiseptica and the gastrointestinal helminth Trichostrongylus retortaeformis. Our goal was to identify representative mediators and functions that could capture the essence of the host immune response as a whole, and to assess how their relative contribution dynamically changed over time and between single and co-infected individuals. Network-based discrete dynamic models of single infections were built using current knowledge of bacterial and helminth immunology; the two single infection models were combined into a co-infection model that was then verified by our empirical findings. Simulations showed that a T helper cell mediated antibody and neutrophil response led to phagocytosis and clearance of B. bronchiseptica from the lungs. This was consistent in single and co-infection with no significant delay induced by the helminth. In contrast, T. retortaeformis intensity decreased faster when co-infected with the bacterium. Simulations suggested that the robust recruitment of neutrophils in the co-infection, added to the activation of IgG and eosinophil driven reduction of larvae, which also played an important role in single infection, contributed to this fast clearance. Perturbation analysis of the models, through the knockout of individual nodes (immune cells), identified the cells critical to parasite persistence and clearance both in single and co-infections. Our integrated approach captured the within-host immuno-dynamics of bacteria-helminth infection and identified key components that can be crucial for explaining individual variability between single and co-infections in natural populations.

Compartments: extracellular; cytosol

Species
- IS: symbol S_16; in extracellular; fixed. T. retortaeformis Larvae (mouse)
- Th1I: symbol S_1; in cytosol; initial 0; levels 0-1. T helper cells subtype I in lungs/small intestine (mouse)
- NE: symbol S_2; in cytosol; initial 0; levels 0-1. Recruited neutrophils (mouse) for more info: http://www.ncbi.nlm.nih.gov/mesh/68009504
- IgG: symbol S_3; in cytosol; initial 0; levels 0-1. Antibody G (mouse)
- IgE: symbol S_4; in cytosol; initial 0; levels 0-1. Antibody E (mouse)
- DCII: symbol S_5; in cytosol; initial 0; levels 0-1. Dendritic cells in the systemic compartment, more info: http://www.ncbi.nlm.nih.gov/mesh/68003713
- IFNgI: symbol S_6; in cytosol; initial 0; levels 0-1. Interferon gamma in lungs/small intestine (mouse)
- IgA: symbol S_7; in cytosol; initial 0; levels 0-1. Antibody A (mouse)
- PIC: symbol S_8; in cytosol; initial 0; levels 0-1. Pro-inflammatory cytokines (mouse) for more info: http://www.ncbi.nlm.nih.gov/mesh/68016207
- T0: symbol S_9; in cytosol; initial 0; levels 0-1. Naive T cells (mouse)
- Th2II: symbol S_10; in cytosol; initial 0; levels 0-1. Th2 cells in systemic compartment (mouse) for more info: http://www.ncbi.nlm.nih.gov/mesh/68018418
- DCI: symbol S_11; in cytosol; initial 0; levels 0-1. Dendritic cells in lungs/small intestine, for more info: http://www.ncbi.nlm.nih.gov/mesh/68003713
- IL4II: symbol S_12; in cytosol; initial 0; levels 0-1. Interleukin 4 in systemic compartment (mouse) UniProt AccessionID: P07750
- BC: symbol S_13; in cytosol; initial 0; levels 0-1. B-Lymphocytes. See link: http://www.ncbi.nlm.nih.gov/mesh/68001402
- IL13: symbol S_14; in cytosol; initial 0; levels 0-1. Interleukin 13 (mouse) UniProt AccessionID: P20109
- EL2: symbol S_15; in cytosol; initial 0; levels 0-1. recruited eosinophils (mouse) for more info: http://www.ncbi.nlm.nih.gov/mesh/68004804
- IL5: symbol S_17; in cytosol; initial 0; levels 0-1. Interleukin 5 (mouse) UniProt AccessionID: P04401
- IL4I: symbol S_18; in cytosol; initial 0; levels 0-1. Interleukin 4 in the small intestines/lungs (mouse) UniProt AccessionID: P07750
- EL: symbol S_19; in cytosol; initial 0; levels 0-1. resident eosinophils (mouse) for more info: http://www.ncbi.nlm.nih.gov/mesh/68004804
- IL10I: symbol S_20; in cytosol; initial 0; levels 0-1. Interleukin 10 in lungs/small intestine (mouse) UniProt AccessionID: P18893
- AD: symbol S_21; in cytosol; initial 0; levels 0-1. T. retortaeformis- a gastrointestinal helmith (mouse)
- EC: symbol S_22; in cytosol; initial 0; levels 0-1. Epithelial cells in lung/intestine (mouse) for more info: http://www.ncbi.nlm.nih.gov/mesh/68004847
- Th2I: symbol S_23; in cytosol; initial 0; levels 0-1. Th2 cells in lungs/small intestine (mouse)
- TEL: symbol S_24; in cytosol; initial 0; levels 0-1. total eosinophils (mouse) for more info: http://www.ncbi.nlm.nih.gov/mesh/68004804
- IL12II: symbol S_25; in cytosol; initial 0; levels 0-1. Interleukin 12 in systemic compartment (mouse)
- Th1II: symbol S_26; in cytosol; initial 0; levels 0-1. T helper cells subtype I in systemic compartment (mouse)

Logical rules
- Th1I: level 1 if S_26 = 1; otherwise 0
   inputs: Th1II (activates)
   Th1II positively regulates Th1I [1].
- NE: level 1 if S_6 = 1 and not (S_18 = 1 or S_20 = 1) or S_8 = 1 and S_21 = 1 and not (S_18 = 1 or S_20 = 1); otherwise 0
   inputs: IL10I (inhibits), PIC (activates), IL4I (inhibits), IFNgI (activates), AD (activates)
   PIC in conjunction with AD activate NE [1]. IFNgI positively regulates NE [1]. IL4I negatively regulates NE [1]. IL10I inhibits NE [1].
- IgG: level 1 if S_13 = 1; otherwise 0
   inputs: BC (activates)
   BC positively regulates IgG [1].
- IgE: level 1 if S_14 = 1 and S_13 = 1 or S_12 = 1 and S_13 = 1; otherwise 0
   inputs: IL13 (activates), BC (activates), IL4II (activates)
   BC in conjunction with IL13 positively regulate IgE [1]. BC in conjunction with IL4II positively regulate IgE [1].
- DCII: level 1 if S_11 = 1; otherwise 0
   inputs: DCI (activates)
   DCI positively regulates DCII [1].
- IFNgI: level 1 if S_11 = 1 or S_1 = 1; otherwise 0
   inputs: DCI (activates), Th1I (activates)
   DCI positively regulates IFNgI [1,2]. Th1I activates IFNgI [1].
- IgA: level 1 if S_13 = 1 and S_16 = 1; otherwise 0
   inputs: IS (activates), BC (activates)
   BC activates IgA [1]. IS activates IgA [1].
- PIC: level 1 if S_22 = 1 and not (S_20 = 1 or S_7 = 1); otherwise 0
   inputs: EC (activates), IL10I (inhibits), IgA (inhibits)
   EC positively regulates PIC [1]. IgA negatively regulates PIC [1]. IL10I negatively regulates PIC [1].
- T0: level 1 if S_5 = 1; otherwise 0
   inputs: DCII (activates)
   DCII positively regulates T0 [1].
- Th2II: level 1 if S_5 = 1 and S_9 = 1 and not (S_25 = 1); otherwise 0
   inputs: DCII (activates), IL12II (inhibits), T0 (activates)
   DCII in conjunction with T0 activates Th2II [1]. IL12II inhibites Th2II [1].
- DCI: level 1 if S_8 = 1; otherwise 0
   inputs: PIC (activates)
   PIC positively regulates DCI [1].
- IL4II: level 1 if S_10 = 1 and not (S_25 = 1) or S_15 = 1 or S_5 = 1 and S_9 = 1 and not (S_25 = 1); otherwise 0
   inputs: DCII (activates), IL12II (inhibits), T0 (activates), Th2II (activates), EL2 (activates)
   DCII in conjunction T0 positively regulates IL4II [1]. Th2II positively regulates IL4II [1]. IL12II negatively regulates IL4II [1]. EL2 negatively regulates IL4II [1].
- BC: level 1 if S_9 = 1 or S_13 = 1; otherwise 0
   inputs: BC (activates), T0 (activates)
   T0 positively regulates BC. BC positively regulates itself [1].
- IL13: level 1 if S_19 = 1 and S_16 = 1 or S_15 = 1 or S_23 = 1; otherwise 0
   inputs: IS (activates), EL (activates), Th2I (activates), EL2 (activates)
   IS and EL in conjunction activate IL13 [1,9]. EL2 positively regulates IL13 [1]. Th2I activates IL13 [1,2,3,4,5,6,7,8]
- EL2: level 1 if S_4 = 1 and S_17 = 1 or S_14 = 1 and S_17 = 1; otherwise 0
   inputs: IL13 (activates), IL5 (activates), IgE (activates)
   IL5 in conjunction with IgE activates EL2 [1]. IL5 in conjunction with IL13 activates EL2 [1].
- IL5: level 1 if S_15 = 1 or S_23 = 1; otherwise 0
   inputs: Th2I (activates), EL2 (activates)
   EL2 activates IL5 [1]. Th2I activates IL5 [1,2,3,4,5,6,7,8].
- IL4I: level 1 if S_12 = 1; otherwise 0
   inputs: IL4II (activates)
   IL4II positively regulates IL4I [1].
- EL: level 1 if S_16 = 1 and not (S_15 = 1); otherwise 0
   inputs: IS (activates), EL2 (inhibits)
   IS positively regulates EL [1,2]. El2 negatively regulates EL [1].
- IL10I: level 1 if S_23 = 1; otherwise 0
   inputs: Th2I (activates)
   Th2I positively regulates Il10I [1].
- AD: level 1 if S_16 = 1 and not (S_3 = 1 and S_2 = 1) or S_21 = 1 and not (S_3 = 1 and S_2 = 1); otherwise 0
   inputs: IS (activates), IgG (inhibits), AD (activates), NE (activates)
   IS positively regulates AD [1]. AD positively regulates AD [1,2,3]. NE negatively regulates AD [1,2,3]. IgG negatively regulates AD [1].
- EC: level 1 if S_21 = 1 or S_16 = 1; otherwise 0
   inputs: IS (activates), AD (activates)
   AD positively regulates EC [1]. IS positively regulates EC [1].
- Th2I: level 1 if S_10 = 1; otherwise 0
   inputs: Th2II (activates)
   Th2II positively regulates Th2I [1].
- TEL: level 1 if S_19 = 1 or S_15 = 1; otherwise 0
   inputs: EL (activates), EL2 (activates)
   EL positively regulates TEL [1]. EL2 positively regulates TEL [1].
- IL12II: level 1 if S_5 = 1 and S_9 = 1 and not (S_12 = 1); otherwise 0
   inputs: DCII (activates), T0 (activates), IL4II (inhibits)
   DCII in conjunction with T0 positively regulates IL12II [1]. IL4II negatively regulates IL12II [1].
- Th1II: level 1 if S_5 = 1 and S_9 = 1 and S_25 = 1; otherwise 0
   inputs: DCII (activates), IL12II (activates), T0 (activates)
   DCII in conjuction with T0 and Il12II positively regulates Th1II [1].